hydroxyethylthiazole kinase
KEGG ortholog K00878
Symbol: thiM
EC: 2.7.1.50

Reactions catalysed:
  ATP + 5-(2-Hydroxyethyl)-4-methylthiazole <=> ADP + 4-Methyl-5-(2-phosphooxyethyl)thiazole (R04448)
  Prenol + ATP <=> Dimethylallyl phosphate + ADP (R12897)

Pathways:
  Thiamine metabolism (map00730)
  Riboflavin metabolism (map00740)
  Metabolic pathways (map01100)
  Biosynthesis of cofactors (map01240)

Modules:
  Thiamine salvage pathway, HMP/HET => TMP (M00899)

Functional classification:
  Enzymes > 2. Transferases > 2.7  Transferring phosphorus-containing groups > 2.7.1  Phosphotransferases with an alcohol group as acceptor > 2.7.1.50  hydroxyethylthiazole kinase

Genes in model organisms:
  Arabidopsis thaliana (thale cress): AT3G24030
  Escherichia coli K-12 MG1655: thiM
  Bacillus subtilis subsp. subtilis 168: thiM
  Oryza sativa japonica (Japanese rice): 9269112

Cross-references:
  COG: COG2145
  GO: 0004417

References:
  Mizote T et al. Cloning and characterization of the thiD/J gene of Escherichia coli encoding a thiamin-synthesizing bifunctional enzyme, hydroxymethylpyrimidine kinase/phosphomethylpyrimidine kinase. Microbiology 145 ( Pt 2):495-501 (1999) doi:10.1099/13500872-145-2-495
  Wang PH et al. Biosynthesis and Activity of Prenylated FMN Cofactors. Cell Chem Biol 25:560-570.e6 (2018) doi:10.1016/j.chembiol.2018.02.007
